ZNF395: pathway-derived functional interactions
Reactome functional interaction network. Organism: Homo sapiens.

ZNF395 is acted on by [expression control] STAT1, STAT3, STAT4, STAT5A, STAT5B.